hsa-miR-1301-3p
Mus musculus, miRTarBase

Content: experimentally tested microRNA to target interactions; genes are those of the organism named

Weak evidence from HITS-CLIP聽, PMID 24038734 (1):
- Timp3 (tissue inhibitor of metalloproteinase 3)
